AKR1E2 (Homo sapiens): relations recorded in Comparative Toxicogenomics Database
Gene-to-gene relations here were derived automatically, often by joining two papers through a shared chemical. They need not mean that one gene acts on the other.

AKR1E2 has its expression controlled by NOG [PMID 27188386].
AKR1E2 is affected by Arsenic [PMID 25304211]; N(alpha)-methyl-L-tryptophan [PMID 31054353]; benzo[a]pyrene [PMID 27901495]; bis(2-ethylhexyl) phthalate [PMID 28412506]; bisphenol A [PMID 31715268]; dorsomorphin [PMID 27188386]; malathion [PMID 37047231]; nickel sulfate [PMID 22714537]; urethane [PMID 28818685]; valproic acid [PMID 26272509, 27188386, 28001369, 29154799].